Reaction: Geranyl diphosphate <-> Diphosphate + (-)-Limonene (SABIO-RK)
Pathways: Biosynthesis of secondary metabolites; Metabolic pathways; Monoterpenoid biosynthesis
KEGG Reaction: R02013

Mentha spicata: (4S)-limonene synthase (EC 4.2.3.16), Q40322. Source: Truncation of limonene synthase preprotein provides a fully active pseudomature form of this monoterpene cyclase and reveals the function of the amino-terminal arginine pair (PMID 9724535).
  - Geranyl diphosphate => (-)-Limonene + Diphosphate; tissue leaf; cofactor Mg2+; pH 7; concentration(Mg2+) 0.015 M, Km(Geranyl diphosphate) 6.7e-06 M, concentration(Geranyl diphosphate) 2e-07 to 4e-05 M, kcat 0.024 s^-1
  - Geranyl diphosphate => Diphosphate + (-)-Limonene; tissue leaf; cofactor Mg2+; recombinant; pH 7; concentration(Geranyl diphosphate) 2e-07 to 4e-05 M, concentration(Mg2+) 0.015 M, Km(Geranyl diphosphate) 1.49e-05 M, kcat 0.02 s^-1
  - Geranyl diphosphate => Diphosphate + (-)-Limonene; tissue leaf; cofactor Mg2+
  - Geranyl diphosphate => (-)-Limonene + Diphosphate; tissue leaf; cofactor Mg2+